Organism: Mus musculus

Receptors in cell-cell communication lists:
Cxcr2 (C-X-C chemokine receptor type 2): listed by Baccin 2020, Cain 2020, CellChatDB v2, CellTalkDB, ConnectomeDB2025, LIANA mouse consensus, NicheNet v1, OmniPath ligrecextra, Yuzwa 2016; CXCL signalling; secreted signaling; KEGG: mmu04060; stimulation; Chemokine; secreted ligand; curators' verdict: correct; PMID 12464676, 9260277, 10188995, 8702798, 24218476, 8550564, 12628493, 38309677, 1379593, 8940121, 23904157, 16189514, 12964882, 10216072, 22633458, 7592830, 12549928, 10699158, 8662882, 28389721, 9126332, 9195914
Cxcr1 (C-X-C chemokine receptor type 1): listed by Baccin 2020, Cain 2020, CellChatDB v2, ConnectomeDB2025, LIANA mouse consensus, NicheNet v1, OmniPath ligrecextra, Yuzwa 2016; CXCL signalling; secreted signaling; KEGG: mmu04060; stimulation; Chemokine; secreted ligand; curators' verdict: not expressed; PMID 9260277, 10188995, 8702798, 24218476, 8550564, 12628493, 38309677, 1379593, 8940121, 23904157, 16189514, 12964882, 10216072, 22633458, 7592830, 12549928, 10699158, 8662882, 28389721, 9126332, 9195914
Ackr1 (Atypical chemokine receptor 1): listed by CellChatDB v2, CellTalkDB, ConnectomeDB2025; CXCL signalling; secreted signaling; KEGG: mmu04060; PMID 30446388
Adra2a (Alpha-2A adrenergic receptor): listed by LIANA mouse consensus, NicheNet v1, OmniPath ligrecextra; predicted; PMID 32196115
Mtnr1a (Melatonin receptor type 1A): listed by LIANA mouse consensus, NicheNet v1, OmniPath ligrecextra; predicted; PMID 32196115
Dpp4 (Dipeptidyl peptidase 4): listed by Ding 2016, Yuzwa 2016
Grm7 (Metabotropic glutamate receptor 7): listed by LIANA mouse consensus, NicheNet v1; predicted
Xcr1 (Chemokine XC receptor 1): listed by Cain 2020, OmniPath ligrecextra; stimulation; PMID 10518929, 10679309
A0A0R4J0J4: listed by OmniPath ligrecextra; stimulation; PMID 12734373, 29637711, 8132497, 30446388, 22633458, 7592830, 24625696, 10699158, 26740381, 9195930, 13679391
Ackr3 (Atypical chemokine receptor 3): listed by NicheNet v1; predicted
Adora1 (Adenosine receptor A1): listed by NicheNet v1; predicted
Adora3 (Adenosine receptor A3): listed by NicheNet v1; predicted
Adra2b (Alpha-2B adrenergic receptor): listed by NicheNet v1; predicted
Adra2c (Alpha-2C adrenergic receptor): listed by NicheNet v1; predicted
Agtr2 (Type-2 angiotensin II receptor): listed by NicheNet v1; predicted
Aplnr (Apelin receptor): listed by NicheNet v1; predicted
Bdkrb1 (B1 bradykinin receptor): listed by NicheNet v1; predicted
Bdkrb2 (B2 bradykinin receptor): listed by NicheNet v1; predicted
C3ar1 (C3a anaphylatoxin chemotactic receptor): listed by NicheNet v1; predicted
C5ar1 (C5a anaphylatoxin chemotactic receptor 1): listed by NicheNet v1; predicted
Casr (Extracellular calcium-sensing receptor): listed by NicheNet v1; predicted
Ccr1 (C-C chemokine receptor type 1): listed by NicheNet v1; predicted
Ccr10 (C-C chemokine receptor type 10): listed by NicheNet v1; predicted
Ccr2 (C-C chemokine receptor type 2): listed by NicheNet v1; predicted
Ccr3 (Probable C-C chemokine receptor type 3): listed by NicheNet v1; predicted
Ccr4 (C-C chemokine receptor type 4): listed by NicheNet v1; predicted
Ccr5 (C-C chemokine receptor type 5): listed by NicheNet v1; predicted
Ccr6 (C-C chemokine receptor type 6): listed by NicheNet v1; predicted
Ccr7 (C-C chemokine receptor type 7): listed by NicheNet v1; predicted
Ccr8 (C-C chemokine receptor type 8): listed by NicheNet v1; predicted
Ccr9 (C-C chemokine receptor type 9): listed by NicheNet v1; predicted
Chrm2 (Muscarinic acetylcholine receptor M2): listed by NicheNet v1; predicted
Chrm4 (Muscarinic acetylcholine receptor M4): listed by NicheNet v1; predicted
Cnr1 (Cannabinoid receptor 1): listed by NicheNet v1; predicted
Cnr2 (Cannabinoid receptor 2): listed by NicheNet v1; predicted
Cxcr3 (C-X-C chemokine receptor type 3): listed by NicheNet v1; predicted
Cxcr4 (C-X-C chemokine receptor type 4): listed by NicheNet v1; predicted
Cxcr5 (C-X-C chemokine receptor type 5): listed by NicheNet v1; predicted
Cxcr6 (C-X-C chemokine receptor type 6): listed by NicheNet v1; predicted
Drd2 (Dopamine receptor D2): listed by NicheNet v1; predicted
Drd3 (Dopamine receptor D3): listed by NicheNet v1; predicted
Drd4 (Dopamine receptor D4): listed by NicheNet v1; predicted
Fpr1 (N-formyl peptide receptor 1): listed by NicheNet v1; predicted
Fpr2 (Formyl peptide receptor 2): listed by NicheNet v1; predicted
G5E8D5: listed by OmniPath ligrecextra; PMID 32196115
Gabbr1 (Gamma-aminobutyric acid type B receptor subunit 1): listed by NicheNet v1; predicted
Gabbr2 (Gamma-aminobutyric acid type B receptor subunit 2): listed by NicheNet v1; predicted
Galr1 (Galanin receptor type 1): listed by NicheNet v1; predicted
Galr2 (Galanin receptor type 2): listed by NicheNet v1; predicted
Galr3 (Galanin receptor type 3): listed by NicheNet v1; predicted
Gper1 (G protein-coupled estrogen receptor 1): listed by NicheNet v1; predicted
Gpr17 (Uracil nucleotide/cysteinyl leukotriene receptor): listed by NicheNet v1; predicted
Gpr18 (N-arachidonyl glycine receptor): listed by NicheNet v1; predicted
Gpr55 (G protein-coupled receptor 55): listed by NicheNet v1; predicted
Grm2 (Metabotropic glutamate receptor 2): listed by NicheNet v1; predicted
Grm3 (Metabotropic glutamate receptor 3): listed by NicheNet v1; predicted
Grm4 (Metabotropic glutamate receptor 4): listed by NicheNet v1; predicted
Grm6 (Metabotropic glutamate receptor 6): listed by NicheNet v1; predicted
Grm8 (Metabotropic glutamate receptor 8): listed by NicheNet v1; predicted
Hcar1 (Hydroxycarboxylic acid receptor 1): listed by NicheNet v1; predicted
Hcar2 (Hydroxycarboxylic acid receptor 2): listed by NicheNet v1; predicted
Hrh3 (Histamine H3 receptor): listed by NicheNet v1; predicted
Hrh4 (Histamine H4 receptor): listed by NicheNet v1; predicted
Htr1a (5-hydroxytryptamine receptor 1A): listed by NicheNet v1; predicted
Htr1b (5-hydroxytryptamine receptor 1B): listed by NicheNet v1; predicted
Htr1d (5-hydroxytryptamine receptor 1D): listed by NicheNet v1; predicted
Htr1f (5-hydroxytryptamine receptor 1F): listed by NicheNet v1; predicted
Htr5a (5-hydroxytryptamine receptor 5A): listed by NicheNet v1; predicted
Lpar1 (Lysophosphatidic acid receptor 1): listed by NicheNet v1; predicted
Lpar2 (Lysophosphatidic acid receptor 2): listed by NicheNet v1; predicted
Lpar3 (Lysophosphatidic acid receptor 3): listed by NicheNet v1; predicted
Lpar5 (Lysophosphatidic acid receptor 5): listed by NicheNet v1; predicted
Mchr1 (Melanin-concentrating hormone receptor 1): listed by NicheNet v1; predicted
Mtnr1b (Melatonin receptor type 1B): listed by NicheNet v1; predicted
Nmur1 (Neuromedin-U receptor 1): listed by NicheNet v1; predicted
Nmur2 (Neuromedin-U receptor 2): listed by NicheNet v1; predicted
Npbwr1 (Neuropeptides B/W receptor type 1): listed by NicheNet v1; predicted
Npy1r (Neuropeptide Y receptor type 1): listed by NicheNet v1; predicted
Npy2r (Neuropeptide Y receptor type 2): listed by NicheNet v1; predicted
Npy4r (Neuropeptide Y receptor type 4): listed by NicheNet v1; predicted
Npy5r (Neuropeptide Y receptor type 5): listed by NicheNet v1; predicted
Oprd1 (Delta-type opioid receptor): listed by NicheNet v1; predicted
Oprk1 (Kappa-type opioid receptor): listed by NicheNet v1; predicted
Oprl1 (Nociceptin receptor): listed by NicheNet v1; predicted
Oprm1 (Mu-type opioid receptor): listed by NicheNet v1; predicted
Oxgr1 (2-oxoglutarate receptor 1): listed by NicheNet v1; predicted
P2ry12 (P2Y purinoceptor 12): listed by NicheNet v1; predicted
P2ry13 (P2Y purinoceptor 13): listed by NicheNet v1; predicted
P2ry14 (P2Y purinoceptor 14): listed by NicheNet v1; predicted
P2ry4 (P2Y purinoceptor 4): listed by NicheNet v1; predicted
Ptgdr2 (Prostaglandin D2 receptor 2): listed by NicheNet v1; predicted
Ptger3 (Prostaglandin E2 receptor EP3 subtype): listed by NicheNet v1; predicted
Rxfp3 (Relaxin-3 receptor 1): listed by NicheNet v1; predicted
Rxfp4 (Relaxin-3 receptor 2): listed by NicheNet v1; predicted
S1pr1 (Sphingosine 1-phosphate receptor 1): listed by NicheNet v1; predicted
S1pr2 (Sphingosine 1-phosphate receptor 2): listed by NicheNet v1; predicted
S1pr3 (Sphingosine 1-phosphate receptor 3): listed by NicheNet v1; predicted
S1pr4 (Sphingosine 1-phosphate receptor 4): listed by NicheNet v1; predicted
S1pr5 (Sphingosine 1-phosphate receptor 5): listed by NicheNet v1; predicted
Sstr1 (Somatostatin receptor type 1): listed by NicheNet v1; predicted
Sstr2 (Somatostatin receptor type 2): listed by NicheNet v1; predicted
Sstr3 (Somatostatin receptor type 3): listed by NicheNet v1; predicted
Sstr4 (Somatostatin receptor type 4): listed by NicheNet v1; predicted
Sstr5 (Somatostatin receptor type 5): listed by NicheNet v1; predicted
Sucnr1 (Succinate receptor 1): listed by NicheNet v1; predicted
Tas2r108: listed by NicheNet v1; predicted
Tas2r114 (Taste receptor type 2 member 114): listed by NicheNet v1; predicted
Tas2r118: listed by NicheNet v1; predicted
Tas2r119 (Taste receptor type 2 member 119): listed by NicheNet v1; predicted
Tas2r120 (Taste receptor type 2 member 120): listed by NicheNet v1; predicted
Tas2r121: listed by NicheNet v1; predicted
Tas2r126: listed by NicheNet v1; predicted
Tas2r130: listed by NicheNet v1; predicted
Tas2r135 (Taste receptor type 2 member 135): listed by NicheNet v1; predicted
Tas2r136 (Taste receptor type 2 member 136): listed by NicheNet v1; predicted
Tas2r137: listed by NicheNet v1; predicted
Tas2r138: listed by NicheNet v1; predicted
Tas2r139: listed by NicheNet v1; predicted
Tas2r140 (Taste receptor type 2 member 140): listed by NicheNet v1; predicted
Tas2r144: listed by NicheNet v1; predicted

Ligand: Cxcl2
Protein name: C-X-C motif chemokine 2